Gene list: Periodic genes peaking at 40 to 49% of the cell cycle
Species: Schizosaccharomyces pombe
Database: Cyclebase 3.0 (Santos et al. 2015, PMID:25378319)
Description: Peak time is given as a percentage of the cycle, counted from cell division.
Parent terms: is a Cell-cycle periodic genes (top 500 by Cyclebase rank)

Genes (71):
- aat1 (amino acid permease): (rank 333, peak 41%)
- alg11 (GDP-Man:Man3GlcNAc2-PP-Dol alpha-1,2-mannosyltransferase Alg11): (rank 413, peak 42%)
- any2 (arrestin-related substrate adaptor Any2): (rank 129, peak 45%)
- arg5 (arginine specific carbamoyl-phosphate synthase subunit Arg5): (rank 232, peak 42%)
- brl2 (histone H2B-K119 ubiquitin ligase complex (HULC) subunit, ubiquitin-protein ligase E3 Brl2): (rank 491, peak 40%)
- but2 (But2 family protein But2): (rank 323, peak 45%)
- caa1 (aspartate aminotransferase): (rank 373, peak 40%)
- cbh2 (CENP-B protein 2): (rank 347, peak 44%)
- ccc2 (Cu(2+) transporting ATPase Ccc2): (rank 89, peak 44%)
- cdh1 (SSU rRNA dimethylase): (rank 431, peak 44%)
- ceo5 (TTC27 family TPR repeat-containing protein): (rank 235, peak 49%)
- cid14 (TRAMP complex poly(A) polymerase subunit Cid14): (rank 289, peak 43%)
- csx1 (RNA-binding protein Csx1): (rank 241, peak 48%)
- ctu1 (cytosolic thiouridylase subunit Ctu1): (rank 490, peak 49%)
- cys11 (cysteine synthase): (rank 397, peak 42%)
- deb1 (DNA-binding transcription factor Deb1/Rdp1): (rank 280, peak 41%)
- dep1 (Rpd3L histone deacetylase complex subunit, Sds3-like family protein Dep1): (rank 294, peak 41%)
- enp1 (bystin family U3 and U14 snoRNA associated protein): (rank 264, peak 47%)
- ent3 (ENTH/VHS domain-containing protein Ent3): (rank 478, peak 45%)
- erb1 (WD repeat/BOP1NT protein): (rank 466, peak 42%)
- fhn1 (eisosome assembly protein Fhn1): (rank 182, peak 48%)
- gas2 (1,3-beta-glucanosyltransferase Gas2): (rank 87, peak 48%)
- ght2 (plasma membrane glucose/fructose:proton symporter Ght2): (rank 247, peak 41%)
- gpd2 (glycerol-3-phosphate dehydrogenase Gpd2): (rank 268, peak 49%)
- grn1 (GTPase Grn1): (rank 429, peak 47%)
- hsr1 (DNA-binding transcription factor Hsr1): (rank 379, peak 49%)
- ker1 (DNA-directed RNA polymerase I complex subunit Ker1): (rank 344, peak 45%)
- leu2 (3-isopropylmalate dehydratase Leu2): (rank 287, peak 43%)
- mae1 (plasma membrane malate/succinate:proton symporter Mae1): (rank 164, peak 47%)
- mrd1 (RNA-binding protein Mrd1): (rank 460, peak 47%)
- mtl3 (protein Mtl3): (rank 454, peak 41%)
- nog1 (GTP-binding protein Nog1): (rank 193, peak 49%)
- nsa2 (ribosome biogenesis protein nsa2): (rank 269, peak 41%)
- oac1 (anion transporter): (rank 285, peak 44%)
- pdr16 (sec14 family protein): (rank 390, peak 48%)
- per1 (amino acid permease): (rank 238, peak 41%)
- pfl2 (protein Pfl2): (rank 100, peak 49%)
- pfl8 (glycoprotein): (rank 276, peak 49%)
- pgt1 (plasma membrane glutathione transmembrane transporter Pgt1): (rank 365, peak 46%)
- pho8 (alkaline phosphatase): (rank 239, peak 42%)
- psu1 (beta-glucosidase Psu1): (rank 107, peak 49%)
- rds1 (protein rds1): (rank 124, peak 45%)
- rei1 (ribosome biogenesis protein): (rank 348, peak 49%)
- rlp7 (ribosome biogenesis protein rlp7): (rank 442, peak 43%)
- rnc1 (RNA-binding protein Rnc1): (rank 184, peak 42%)
- rod1 (arrestin/PY protein 1): (rank 448, peak 46%)
- rpf2 (Brix domain-containing protein Rpf2): (rank 309, peak 49%)
- rrn3 (RNA polymerase I general transcription inititation factor subunit Rrn3): (rank 147, peak 43%)
- rsa4 (ribosome biogenesis protein Rsa4): (rank 165, peak 42%)
- scd2 (Cdc42 GTPase complex scaffold subunit Scd2): (rank 475, peak 49%)
- slf1 (protein Slf1): (rank 380, peak 47%)
- SPOM_SPAC1039.02 (phosphoprotein phosphatase): (rank 91, peak 47%)
- SPOM_SPAC1039.03 (esterase/lipase): (rank 400, peak 40%)
- SPOM_SPAC24B11.07C (oxidoreductase): (rank 403, peak 47%)
- SPOM_SPAC9.07C (GTPase Rbg1): (rank 485, peak 40%)
- SPOM_SPAC922.04 (uncharacterized protein): (rank 438, peak 43%)
- SPOM_SPBC1271.07C (N-acetyltransferase): (rank 428, peak 40%)
- SPOM_SPBC1271.10C (transporter): (rank 189, peak 47%)
- SPOM_SPBC21H7.03C (multiple inositol polyphosphate phosphatase): (rank 455, peak 48%)
- SPOM_SPBC3B8.06 (uncharacterized protein): (rank 258, peak 49%)
- SPOM_SPBPB2B2.06C (phosphoprotein phosphatase): (rank 194, peak 48%)
- SPOM_SPCC1739.01 (zf-CCCH type zinc finger protein): (rank 398, peak 43%)
- SPOM_SPCC1795.12C (uncharacterized protein): (rank 361, peak 44%)
- SPOM_SPCC330.07C (transporter): (rank 374, peak 47%)
- SPOM_SPCC70.08C (methyltransferase): (rank 324, peak 42%)
- SPOM_SPCC757.11C (transporter): (rank 296, peak 42%)
- sro1 (protein sro1): (rank 252, peak 49%)
- ssn6 (transcriptional corepressor Ssn6): (rank 246, peak 46%)
- sts5 (Dis3L2-like 3'-5'-exoribonuclease): (rank 441, peak 42%)
- vtc4 (transporter chaperone complex subunit vtc4): (rank 399, peak 43%)
- wis1 (mitogen-activated protein kinase kinase Wis1): (rank 405, peak 45%)
